Phthiocerols (cpd36210) in ModelSEED biochemistry

formula C27H54O3R2, charge 0; SMILES *CCCCCCCCCCCCCCC[C@@H](O)C[C@H](O)CCCC[C@H](C)[C@@H](C*)OC

Synonyms: a phthiocerol

MetaCyc Phthiocerols

Formed in:
- S-Adenosyl-L-methionine + Phthiotriols <=> S-Adenosyl-homocysteine + H+ + Phthiocerols (rxn48220)
Consumed in:
- Phthiocerols + 2 mycocerosyl-MAS <=> 2 ACP + CPD-18612 (rxn45242)